# ZNF439
Organism: Homo sapiens
Identifier: Q8NDP4
Protein name: Zinc finger protein 439

Regulation collected from pathway and interaction resources:
1. Binding partners, no direction known: KRTAP4-12 [HPRD, SPIKE; PMID 16189514, 16713569]; MDFI [HPRD, IntAct, SPIKE; PMID 16189514, 21516116, 25416956, 32296183, 16713569]

Intercellular roles and location: intracellular